KLRK1
Organism: Homo sapiens
Identifier: P26718
Protein name: NKG2-D type II integral membrane protein

Regulation collected from pathway and interaction resources:
1. MICA (MHC class I polypeptide-related sequence A) acts on KLRK1 [CellTalkDB, Cellinker, HINT, HPRD, IntAct, LRdb, Lit-BM-17, connectomeDB2020; PMID 11491531, 23679194, 11323699, 21712812, 38586421, 10426993, 12902493, 26041808]
2. RAET1E (Retinoic acid early transcript 1E) activates KLRK1 [CellChatDB, CellTalkDB, Fantom5, HPRD, IntAct, Ramilowski2015, STRING, Wang, connectomeDB2020, iTALK; PMID 24223577, 12732206, 14508119, 19436053, 19658097, 28559451, 15, 29651291]
3. ULBP3 (UL16-binding protein 3) activates KLRK1 [CellChatDB, CellTalkDB, Cellinker, HINT, HPRD, IntAct, Wang, connectomeDB2020; PMID 24223577, 20530255, 11754823, 28559451, 18544572, 11239445, 26041808, 29651291]
4. HLA-E (HLA class I histocompatibility antigen, alpha chain E) acts on KLRK1 [CellChatDB, CellPhoneDB, CellTalkDB, HPMR, LRdb, connectomeDB2020; PMID 28484462, 14734748, 24223577, 9486650, 9815261, 9886400]
5. RAET1G (UL-16 binding protein 5) activates KLRK1 [CellChatDB, CellTalkDB, HPRD, IntAct, Wang, connectomeDB2020; PMID 24223577, 19424970, 15240696, 19658097, 26041808, 29651291]
6. RAET1L (UL16-binding protein 6) activates KLRK1 [CellChatDB, CellTalkDB, HINT, IntAct, Wang, connectomeDB2020; PMID 24223577, 23025544, 28559451, 19658097, 26041808, 29651291]
7. ULBP2 (UL16-binding protein 2) activates KLRK1 [CellChatDB, CellTalkDB, Fantom5, HPMR, IntAct, Ramilowski2015, SIGNOR, Wang, connectomeDB2020, iTALK; PMID 24223577, 10894171, 19424970, 28559451, 26041808]
8. MICB (MHC class I polypeptide-related sequence B) activates KLRK1 [CellTalkDB, HPRD, LRdb, Wang, connectomeDB2020; PMID 11491531, 12902493, 19329438, 26041808]
9. ULBP1 (UL16-binding protein 1) activates KLRK1 [CellChatDB, CellTalkDB, Wang, connectomeDB2020; PMID 24223577, 21764762, 26041808, 29651291]
10. Signalling regulators without a cited paper, each activates KLRK1: CD4, GZMB, IL15, TGFB1, TNFRSF9 [Wang]
11. AR (Androgen receptor) regulates transcription of KLRK1 [HTRIdb; PMID 20610535]
12. ATM (Serine-protein kinase ATM) induces transcription of KLRK1 [TRRUST; PMID 19767562]
13. STAT3 (Signal transducer and activator of transcription 3) induces transcription of KLRK1 [ExTRI, NTNU.Curated; PMID 24891320]
14. Binding partners, no direction known: HCST [Cui2007, HPRD, InnateDB, SPIKE, Wang; PMID 10426994, 20890284, 19254476]; KLRK1 [DIP, HINT, HPRD; PMID 20194751, 11323699, 11754823, 28559451, 37098070, 37778428, 10367903, 10426993]

Intercellular roles and location: adhesion, cell adhesion, cell surface, extracellular, intracellular, plasma membrane, plasma membrane transmembrane, receptor, transmembrane